MNXR99969: (Gal)4 (Glc)1 (GlcNAc)2 (LFuc)1 (Cer)1 exchange

Reaction: a neolactoside VI(3)-alpha-Gal,VI(2)-alpha-Fuc-nLc6Cer(d18:1(4E)) (MNXM163273) [side 1] = a neolactoside VI(3)-alpha-Gal,VI(2)-alpha-Fuc-nLc6Cer(d18:1(4E)) (MNXM163273) [side 2]
Mass and charge balanced. Transport between compartments.
Compounds:
- a neolactoside VI(3)-alpha-Gal,VI(2)-alpha-Fuc-nLc6Cer(d18:1(4E)) (MNXM163273; chebi:90154), C71H122N3O42*, charge 0, SMILES [*]C(=O)N[C@@H](CO[C@@H]1O[C@H](CO)[C@@H](O[C@@H]2O[C@H](CO)[C@H](O)[C@H](O[C@@H]3O[C@H](CO)[C@@H](O[C@@H]4O[C@H](CO)[C@H](O)[C@H](O[C@@H]5O[C@H](CO)[C@@H](O[C@@H]6O[C@H](CO)[C@H](O)[C@H](O[C@H]7O[C@H](CO)[C@H](O)[C@H](O)[C@H]7O)[C@H]6O[C@@H]6O[C@@H](C)[C@@H](O)[C@@H](O)[C@@H]6O)[C@H](O)[C@H]5NC(C)=O)[C@H]4O)[C@H](O)[C@H]3NC(C)=O)[C@H]2O)[C@H](O)[C@H]1O)[C@H](O)/C=C/CCCCCCCCCCCCC

The same reaction in each source database:
- BiGG EX_galfucgalacglcgal14acglcgalgluside_cho_e ((Gal)4 (Glc)1 (GlcNAc)2 (LFuc)1 (Cer)1 exchange): (Gal)4 (Glc)1 (GlcNAc)2 (LFuc)1 (Cer)1 [model boundary] = (Gal)4 (Glc)1 (GlcNAc)2 (LFuc)1 (Cer)1 [extracellular]
- BiGG GALFUCGALACGLCGAL14ACGLCGALGLUSIDEte_cho (Blood group intracellular transport): (Gal)4 (Glc)1 (GlcNAc)2 (LFuc)1 (Cer)1 [cytosol] = (Gal)4 (Glc)1 (GlcNAc)2 (LFuc)1 (Cer)1 [extracellular]
- BiGG GALFUCGALACGLCGAL14ACGLCGALGLUSIDEtg_cho (Blood group intracellular transport): (Gal)4 (Glc)1 (GlcNAc)2 (LFuc)1 (Cer)1 [cytosol] = (Gal)4 (Glc)1 (GlcNAc)2 (LFuc)1 (Cer)1 [Golgi]
